Pathway figure: APOBEC3B cytidine deaminase targets the non-transcribed strand of tRNA genes in yeast
Paper: APOBEC3B cytidine deaminase targets the non-transcribed strand of tRNA genes in yeast. Natalie Saini, et al. DNA Repair (Amst). ;53:4-14. PMC5450012, Fig. 4

Caption: ssDNA mutated by A3B (yellow circle) in tRNA genes is stabilized by RNA:DNA hybrids formed during transcription (red = RNA) while in other genomic regions ssDNA is formed on the lagging strand during DNA replication (blue arrows). Moreover, the RNA transcript at tRNA genes could directly recruit A3B to the ssDNA formed during transcription. In the absence of Ung1 (blue circle), replication across dU residues leads to a C→T transition (red). Ung1 (blue circle) can act on dU residues and form abasic sites in DNA (empty squares). In tRNA genes, removal of RNA leads to reannealing of the strands, and base excision repair machinery (pink circle) can repair the abasic site in an error-free manner. On the other hand, persistent RNA:DNA hybrids, would prevent repair by BER, and abasic site would later be presented as a block to the replication fork. Abasic sites at the fork, can either be undergo error-free repair by the error-free DNA damage bypass pathway (orange circle) or are bypassed by translesion synthesis polymerases (green circle) which can lead to C→T or C→G substitutions (red).
